Cathenamine (cpd08491) in ModelSEED biochemistry

formula C21H22N2O3, charge 0, mass 350.0; SMILES COC(=O)C1=CO[C@@H](C)C2=CN3CCc4c([nH]c5ccccc45)[C@@H]3C[C@H]12; InChIKey BXTHVTLKWJZGAA-ODYMNIRHSA-N

KEGG C11680; MetaCyc CPD-21552

Formed in:
- 4,21-Dehydrogeissoschizine => H+ + Cathenamine (rxn04078)
- Strictosidine aglycone => H2O + H+ + Cathenamine (rxn58435)
Consumed in:
- NADPH + 2 H+ + Cathenamine <=> NADP + Ajmalicine (rxn04079)
- NADPH + 2 H+ + Cathenamine <=> NADP + Tetrahydroalstonine (rxn04080)